RTEL1: pathway-derived functional interactions
Reactome functional interaction network. Organism: Homo sapiens.

RTEL1 acts on [catalysis] ATM, BARD1, BLM, BRCA1, BRCA2, BRIP1, DNA2, EXO1, KAT5, MRE11, NBN, PALB2, RAD50, RAD51, RAD51AP1, RAD51B, RAD51C, RAD51D, RBBP8, RMI1, RMI2, SEM1, TOP3A, WRN, XRCC2, XRCC3.
RTEL1 is acted on by [activation] ANKRD28, PPP6C, PPP6R3.
RTEL1 is acted on by [catalysis] CIAO1, CIAO2B, CIAO3, MMS19, PIF1.
RTEL1 is functionally linked, without direction, to [same complex, shared input] ACD, DKC1, GAR1, NHP2, NOP10, POT1, TERF1, TERF2, TERF2IP, TERT, TINF2, WRAP53.
RTEL1 is functionally linked, without direction, to [shared input] NUBP1, NUBP2.
RTEL1 is inhibited by (-) [inhibition] CDK2.